4'-Cinnamoylmussatioside
KEGG compound C10439

Properties:
  Formula: C34H44O16
  Exact mass: 708.2629
  Mol weight: 708.70

Cross-references:
  CAS: 110219-94-8
  PubChem: 12624
  ChEBI: 1728
  KNApSAcK: C00002726
  J-GLOBAL: J2.464.841I
